MNXR117252: SoxB

Reaction: a [SoxY protein]-S-sulfanyl-L-cysteine + H(+) + sulfate = an S-sulfosulfanyl-L-cysteine residue + H2O
Mass and charge balanced.
EC numbers: 3.1.6.20 (S-sulfosulfanyl-L-cysteine sulfohydrolase)

The same reaction in each source database:
- MetaCyc RXN-11952 (SoxB): a [SoxY protein]-S-sulfosulfanyl-L-cysteine + H2O => a [SoxY protein]-S-sulfanyl-L-cysteine + sulfate + H+
